Organism: Pseudomonas aeruginosa PAO1
Location: Unknown
General function: metabolic process, oxidation-reduction process
Specific function: oxidoreductase activity, acting on the CH-CH group of donors, flavin adenine dinucleotide binding, acyl-CoA dehydrogenase activity

Protein: hypothetical protein (PA2597)